A compound

Properties
- Formula: C19H19NO4
- Exact mass: 325.1314
- Mol weight: 325.36

Classification
- Phytochemical compounds > Alkaloids > Alkaloids derived from tyrosine > Isoquinoline alkaloids

The compound described above: Amurine
KEGG compound C09334

Cross-references
- CAS: 4984-99-0
- PubChem: 11525
- KNApSAcK: C00001802
- NIKKAJI: J15.739B
